# hsa-miR-890

Organism: Mus musculus
Source: miRTarBase
Content: experimentally tested microRNA to target interactions; genes are those of the organism named

Weak evidence from HITS-CLIP聽, PMID 24038734 (1):
Gnl1
